SynGO synapse annotation of Dpysl2
GO-CAM causal activity model. Organism: Mus musculus.
Rationale: "To elucidate potential consequences of Crmp2 disruption on synaptic function, we performed electrophysiological recordings of the Schaffer collateral CA1 circuit in brain slices acutely prepared from Ctrl and cKO animals. Theta-burst stimulation (TBS)-induced long-term potentiation (LTP) was substantially reduced in cKO mice (Fig. 3a,b). There was no difference in the input-output curve and the paired-pulse ratio, thus the presynaptic function was less likely to be affected (Fig. 3c,d). Impaired LTP is most likely due to postsynaptic deficits in synaptic function and/or a reduction in the number of functional synapses36. We therefore isolated the hippocampal postsynaptic density (PSD) from both Ctrl and cKO mice to quantify synaptic proteins. We first verified the purity of PSD by western blot with the presynaptic marker SYP and postsynaptic marker PSD-95 (Fig. 3e). The presence of CRMP2 was also confirmed in the PSD fraction from the Ctrl, but not cKO mice (Fig. 3e,f). We then analysed the composition of both NMDA and AMPA receptor subunits. Interestingly, we observed a significant reduction of NMDA receptor subunits, including both GluN2B and GluN1 levels, in the PSD fraction in cKOs (Fig. 3f).". Experimental description: Results: "We therefore isolated the hippocampal postsynaptic density (PSD) from both Ctrl and cKO mice to quantify synaptic proteins."
Gene products: Dpysl2

Annotated activities:
1. activity of Dpysl2 [cell fractionation, electrophysiology assay, immunodetection assay, knockout, qualitative western immunoblotting: PMID 27249678]
   occurs in: postsynaptic density (part of Schaffer collateral - CA1 synapse) [PMID 27249678]